Curated chemical-gene interactions, Comparative Toxicogenomics Database
Organism: Rattus norvegicus

The compound binds to protein:
- Nr3c1 (PMID 15878996)

Interactions in context:
- the compound inhibits the reaction [dinitrophenyl-bovine serum albumin results in increased expression of IL13 mRNA] (PMID 26003274)
- the compound inhibits the reaction [dinitrophenyl-bovine serum albumin results in increased expression of IL13 protein] (PMID 26003274)
- the compound promotes the reaction [Formoterol Fumarate inhibits the reaction [dinitrophenyl-bovine serum albumin results in increased expression of IL13 mRNA]] (PMID 26003274)
- the compound inhibits the reaction [dinitrophenyl-bovine serum albumin results in increased expression of IL4 mRNA] (PMID 26003274)
- the compound inhibits the reaction [dinitrophenyl-bovine serum albumin results in increased expression of IL4 protein] (PMID 26003274)
- the compound promotes the reaction [Formoterol Fumarate inhibits the reaction [dinitrophenyl-bovine serum albumin results in increased expression of IL4 mRNA]] (PMID 26003274)
- the compound promotes the reaction [Formoterol Fumarate inhibits the reaction [dinitrophenyl-bovine serum albumin results in increased expression of IL4 protein]] (PMID 26003274)
- Formoterol Fumarate promotes the reaction [the compound inhibits the reaction [dinitrophenyl-bovine serum albumin results in increased expression of IL4 mRNA]] (PMID 26003274)
- the compound inhibits the reaction [dinitrophenyl-bovine serum albumin results in increased phosphorylation of MAPK8 protein] (PMID 26003274)
- [Formoterol Fumarate co-treated with the compound] inhibits the reaction [dinitrophenyl-bovine serum albumin results in increased phosphorylation of MAPK8 protein] (PMID 26003274)
- the compound inhibits the reaction [dinitrophenyl-bovine serum albumin results in increased phosphorylation of MAPK9 protein] (PMID 26003274)

Effects on cell and tissue processes:
- the compound inhibits the reaction [dinitrophenyl-bovine serum albumin results in increased positive regulation of histamine secretion by mast cell], in Mast Cells, Cell Line, Tumor (PMID 26003274)

Compound: desisobutyrylciclesonide (MeSH C494355)
